Mutation-inactivated DJ1 to to p53-mediated transcription
KEGG network element N01058, Homo sapiens
Type: Variant

Definition
DJ1* // TP53 => DUSP1

Steps
Step 1: DJ1* (PARK7*) has lost its interaction with TP53.
Step 2: TP53 induces expression of DUSP1.

Variants
  11315v1 (DJ1*)  PARK7 mutation

Genes
  PARK7; Parkinsonism associated deglycase (GeneID 11315)
  TP53; tumor protein p53 (GeneID 7157)
  DUSP1; dual specificity phosphatase 1 (GeneID 1843)

Network maps
  Parkinson disease (nt06463)

Pathways
  Parkinson disease (hsa05012)

Diseases
  Parkinson disease (H00057)

References
  Oh SE and Mouradian MM. Regulation of Signal Transduction by DJ-1. Adv Exp Med Biol 1037:97-131 (2017) doi:10.1007/978-981-10-6583-5_8
  Kato I et al. Oxidized DJ-1 inhibits p53 by sequestering p53 from promoters in a DNA-binding affinity-dependent manner. Mol Cell Biol 33:340-59 (2013) doi:10.1128/MCB.01350-12
